# Module M10: hydrogen peroxide catabolic process

Organism: Streptomyces coelicolor A3(2)
Source: Abasy Atlas
Method: natural decomposition of the regulatory network into locally independent modules

Genes:
- furA: Fe regulatory protein
- katG: catalase/peroxidase

Enriched processes: hydrogen peroxide catabolic process (GO:0042744, q = 4.8e-02)
